Coenzyme A biosynthesis in Aeromonas hydrophila

Class: Cofactor biosynthesis

Sub-pathway: CoA from (R)-pantothenate
Step 5 of 5: Dephospho-CoA kinase, gene coaE, UniProt P56186, EC 2.7.1.24
  3'-dephospho-CoA + ATP = ADP + CoA + H(+) [RHEA:18245]
  Location: Cytoplasm
  Function: Catalyzes the phosphorylation of the 3'-hydroxyl group of dephosphocoenzyme A to form coenzyme A.
  Evidence for the pathway: by sequence model
